Data on one enzyme class from the literature (BRENDA) (part 1 of 2)
Reaction: (S)-reticuline + O2 = (S)-scoulerine + H2O2

Natural substrates and products:
- (S)-reticuline + O2 -> (S)-scoulerine + H2O2; Eschscholzia californica, Chelidonium majus, Embryophyta, Berberis beaniana, Papaver somniferum, Arabidopsis thaliana [Hauschild 1998, Kutchan 1995, Kutchan 1994, Frenzel 1988, Steffens 1985, Steffens 1984, Winkler 2007, Winkler 2009a, Winkler 2008, Winkler 2009b, Galanie 2015, Gandomkar 2015, Daniel 2017, Daniel 2016, Hori 2016]
- (S)-reticuline + O2 -> (S)-scoulerine + H2O2 (first committed step in sanguinarine biosynthesis); Papaver somniferum [Bird 2001, Facchini 1996]
- (S)-reticuline + O2 -> (S)-scoulerine + H2O2 (first step of benzophenanthridine alkaloid biosynthesis); Eschscholzia californica, Papaver somniferum [Park 2003]
- (S)-reticuline + O2 -> (S)-scoulerine + H2O2 (first step of isoquinoline and benzophenanthridine alkaloid biosynthesis, involved in sanguinarine pathway); Eschscholzia californica, Papaver somniferum [Weid 2004, Alcantara 2005]
- (S)-reticuline + O2 -> (S)-scoulerine + H2O2 (reticuline is the biogenic precursor of the protoberine skeleton); Berberis beaniana [Steffens 1985]
- (S)-reticuline + O2 -> (S)-scoulerine + H2O2 (the enzyme is involved in the biosynthetic pathway for benzophenanthridine alkaloids in California poppy, Eschscholzia californica, cells, related alkaloids, overview); Eschscholzia californica [Fujii 2007]

Substrates and products:
- C-H bond cleavage is rate-limiting during flavin reduction. Solvent isotope effects on kred indicate that solvent exchangeable protons are not in flight during or before flavin reduction, thus eliminating a fully concerted mechanism. Deprotonation is not occurring before or during C-H bond cleavage, and a hydroxyl group must be present at C3 for cyclization. This could be due to the methoxy group being less electron-donating than a hydroxyl substituent or to disruption of the interaction between the glutamate and the substrate, causing altered binding. A concerted attack of a methyl amine by the C2-atom and hydride transfer is less likely than attack on a methylene iminium ion intermediate by the C2-atom, indicating that a stepwise mechanism is the likely mechanism; Eschscholzia californica [Gaweska 2012]
- enzyme employs an enantioselective oxidative C-C bond formation; Eschscholzia californica [Schrittwieser 2011]
- (R,S)-6-O-methyllaudanosoline + O2 -> ? + H2O2; Eschscholzia californica [Kutchan 1995]
- (R,S)-crassifoline + O2 -> ? + H2O2; Eschscholzia californica [Kutchan 1995]
- (R,S)-laudanosoline + O2 -> ? + H2O2 (specific for the (S)-enantiomer); Eschscholzia californica, Berberis beaniana [Kutchan 1995, Steffens 1985, Steffens 1984]
- (S)-coreximine + O2 -> (13aS)-2,11-dihydroxy-3,10-dimethoxy-5,8,13,13a-tetrahydroisoquinolino[3,2-a]isoquinolin-7-ium + H2O2; Eschscholzia californica [Gaweska 2012]
- (S)-laudanosine + H2O2 -> ? + O2; Eschscholzia californica [Gaweska 2012]
- (S)-N-methylcoclaurine + O2 -> (S)-coclaurine + H2O2; Eschscholzia californica [Kutchan 1995, Gaweska 2012]
- (S)-norsteponine + H2O2 -> ? + O2; Eschscholzia californica [Gaweska 2012]
- (S)-protosinomenine + O2 -> ? + H2O2; Eschscholzia californica, Berberis beaniana [Kutchan 1995, Steffens 1985, Steffens 1984]
- (S)-reticuline + O2 -> (S)-scoulerine + H2O2; Eschscholzia californica, Papaver somniferum [Weid 2004, Park 2003, Alcantara 2005, Winkler 2006, Fujii 2007]
- (S)-reticuline + O2 -> (S)-scoulerine + H2O2 ((S)-scoulerine is further oxidized to dehydroscoulerine in a second oxidation step); Eschscholzia californica [Winkler 2009b]
- (S)-reticuline + O2 -> (S)-scoulerine + H2O2 (highest activity); Eschscholzia californica [Daniel 2017]
- (S)-reticuline + O2 <=> (S)-scoulerine + H2O2; Eschscholzia californica [Gaweska 2012]
- (S)-scoulerine + H2O2 <=> (S)-reticuline + O2; Eschscholzia californica [Gaweska 2012]
- (S)-tetrahydropalmatine + O2 -> palmatine + H2O2; Eschscholzia californica [Daniel 2017]
- 1-(2-fluoro-3-hydroxybenzyl)-6-methoxy-2-methyl-1,2,3,4-tetrahydroisoquinolin-7-ol + O2 -> (13aS)-12-fluoro-3-methoxy-5,8,13,13a-tetrahydro-6H-isoquinolino[3,2-a]isoquinoline-2,11-diol + H2O (product: 49% conversion, more than 99% of product (13aS)-12-fluoro-3-methoxy-5,8,13,13a-tetrahydro-6H-isoquinolino[3,2-a]isoquinoline-2,11-diol); Eschscholzia californica [Resch 2012]
- 1-(2-fluoro-3-hydroxybenzyl)-7-methoxy-2-methyl-1,2,3,4-tetrahydroisoquinolin-6-ol + O2 -> (13aS)-12-fluoro-2-methoxy-5,8,13,13a-tetrahydro-6H-isoquinolino[3,2-a]isoquinoline-3,11-diol + H2O (product: 49% conversion, more than 99% of product (13aS)-12-fluoro-2-methoxy-5,8,13,13a-tetrahydro-6H-isoquinolino[3,2-a]isoquinoline-3,11-diol); Eschscholzia californica [Resch 2012]
- 1-(3-hydroxy-4-methoxybenzyl)-7-methoxy-2-methyl-1,2,3,4-tetrahydroisoquinolin-6-ol + O2 -> (13aS)-2,10-dimethoxy-5,8,13,13a-tetrahydro-6H-isoquinolino[3,2-a]isoquinoline-3,9-diol + isocoreximine + H2O2 (product: 53% conversion, ratio (13aS)-2,10-dimethoxy-5,8,13,13a-tetrahydro-6H-isoquinolino[3,2-a]isoquinoline-3,9-diol to isocoreximine is 98:2); Eschscholzia californica [Resch 2012]
- 1-(3-hydroxybenzyl)-6-methoxy-2-methyl-1,2,3,4-tetrahydroisoquinolin-7-ol + O2 -> (13aS)-3-methoxy-5,8,13,13a-tetrahydro-6H-isoquinolino[3,2-a]isoquinoline-2,9-diol + (1R)-1-(3-hydroxybenzyl)-6-methoxy-2-methyl-1,2,3,4-tetrahydroisoquinolin-7-ol + H2O2 (product: reaction leads to the (S)-enantiomer of the product and enantiomerically pure (R)-substrate. 22% yield of (13aS)-3-methoxy-5,8,13,13a-tetrahydro-6H-isoquinolino[3,2-a]isoquinoline-2,9-diol in more than 97% enantiomeric excess, 549% yield of + (1R)-1-(3-hydroxybenzyl)-6-methoxy-2-methyl-1,2,3,4-tetrahydroisoquinolin-7-olin more than 97% enantiomeric excess); Eschscholzia californica [Schrittwieser 2011]
- 1-[(4-chlorophenyl)methyl]-2-ethyl-6,7-dimethoxy-1,2,3,4-tetrahydroisoquinoline + O2 -> (1S)-1-[(4-chlorophenyl)methyl]-6,7-dimethoxy-1,2,3,4-tetrahydroisoquinoline + (1R)-1-[(4-chlorophenyl)methyl]-6,7-dimethoxy-1,2,3,4-tetrahydroisoquinoline + H2O2; Eschscholzia californica [Gandomkar 2015]
- 2-ethyl-6,7-dimethoxy-1-[(3-methoxyphenyl)methyl]-1,2,3,4-tetrahydroisoquinoline + O2 -> (1S)-6,7-dimethoxy-1-[(3-methoxyphenyl)methyl]-1,2,3,4-tetrahydroisoquinoline + (1R)-6,7-dimethoxy-1-[(3-methoxyphenyl)methyl]-1,2,3,4-tetrahydroisoquinoline + H2O2; Eschscholzia californica [Gandomkar 2015]
- 2-ethyl-6,7-dimethoxy-1-[(4-methoxyphenyl)methyl]-1,2,3,4-tetrahydroisoquinoline + O2 -> (1S)-6,7-dimethoxy-1-[(4-methoxyphenyl)methyl]-1,2,3,4-tetrahydroisoquinoline + (1R)-2-ethyl-6,7-dimethoxy-1-[(4-methoxyphenyl)methyl]-1,2,3,4-tetrahydroisoquinoline + H2O2; Eschscholzia californica [Gandomkar 2015]
- 3-[(2-ethyl-6,7-dimethoxy-1,2,3,4-tetrahydroisoquinolin-1-yl)methyl]phenol + O2 -> 3-[[(1S)-6,7-dimethoxy-1,2,3,4-tetrahydroisoquinolin-1-yl]methyl]phenol + 3-[[(1R)-2-ethyl-6,7-dimethoxy-1,2,3,4-tetrahydroisoquinolin-1-yl]methyl]phenol + H2O2; Eschscholzia californica [Gandomkar 2015]
- 3-[(2-methyl-1,2,3,4-tetrahydroisoquinolin-1-yl)methyl]phenol + O2 -> (13aS)-5,8,13,13a-tetrahydro-6H-isoquinolino[3,2-a]isoquinolin-9-ol + 3-[[(1R)-2-methyl-1,2,3,4-tetrahydroisoquinolin-1-yl]methyl]phenol + H2O2 (product: reaction leads to the (S)-enantiomer of the product and enantiomerically pure (R)-substrate. 46% yield of (13aS)-5,8,13,13a-tetrahydro-6H-isoquinolino[3,2-a]isoquinolin-9-ol in more than 97% enantiomeric excess, 49% yield of + 3-[[(1R)-2-methyl-1,2,3,4-tetrahydroisoquinolin-1-yl]methyl]phenol in more than 97% enantiomeric excess); Eschscholzia californica [Schrittwieser 2011]
- 3-[(6,7-dimethoxy-2-methyl-1,2,3,4-tetrahydroisoquinolin-1-yl)methyl]-2-fluorophenol + O2 -> (13aS)-12-fluoro-2,3-dimethoxy-5,8,13,13a-tetrahydro-6H-isoquinolino[3,2-a]isoquinolin-11-ol + H2O (product: 48% conversion, more than 99% of product (13aS)-12-fluoro-2,3-dimethoxy-5,8,13,13a-tetrahydro-6H-isoquinolino[3,2-a]isoquinolin-11-ol); Eschscholzia californica [Resch 2012]
- 3-[(6,7-dimethoxy-2-methyl-1,2,3,4-tetrahydroisoquinolin-1-yl)methyl]phenol + O2 -> (13aS)-2,3-dimethoxy-5,8,13,13a-tetrahydro-6H-isoquinolino[3,2-a]isoquinolin-9-ol + 3-[[(1R)-6,7-dimethoxy-2-methyl-1,2,3,4-tetrahydroisoquinolin-1-yl]methyl]phenol + H2O2 (product: reaction leads to the (S)-enantiomer of the product and enantiomerically pure (R)-substrate. 42% yield of (13aS)-2,3-dimethoxy-5,8,13,13a-tetrahydro-6H-isoquinolino[3,2-a]isoquinolin-9-ol in more than 97% enantiomeric excess, 50% yield of + 3-[[(1R)-6,7-dimethoxy-2-methyl-1,2,3,4-tetrahydroisoquinolin-1-yl]methyl]phenol in more than 97% enantiomeric excess); Eschscholzia californica [Schrittwieser 2011]
- 4-coumaryl alcohol + O2 -> 4-coumaryl aldehyde + H2O2; Arabidopsis thaliana [Daniel 2015]
- 6,7-dimethoxy-2-methyl-1,2,3,4-tetrahydroisoquinoline + H2O2 -> ? + O2; Eschscholzia californica [Gaweska 2012]
- 6-ethyl-5-[(4-methoxyphenyl)methyl]-5,6,7,8-tetrahydro-2H-[1,3]dioxolo[4,5-g]isoquinoline + O2 -> (5S)-5-[(4-methoxyphenyl)methyl]-5,6,7,8-tetrahydro-2H-[1,3]dioxolo[4,5-g]isoquinoline + (5R)-5-[(4-methoxyphenyl)methyl]-5,6,7,8-tetrahydro-2H-[1,3]dioxolo[4,5-g]isoquinoline + H2O2; Eschscholzia californica [Gandomkar 2015]
- cannabigerolic acid + O2 -> cannabidiolic acid + H2O2; Eschscholzia californica [Daniel 2017]
- cinnamyl alcohol + O2 -> cinnamyl aldehyde + H2O2; Arabidopsis thaliana [Daniel 2015]
- coniferyl alcohol + O2 -> coniferyl aldehyde + H2O2; Arabidopsis thaliana [Daniel 2015]
- reticuline + O2 -> (S)-scoulerine + (S)-coreximine + H2O2 (product: 50% conversion, ratio (S)-scoulerine to (S)-coreximine is >99 to <1); Eschscholzia californica [Resch 2012]
- sinapyl alcohol + O2 -> sinapyl aldehyde + H2O2; Arabidopsis thaliana [Daniel 2015]

Cofactors:
- FAD; Eschscholzia californica, Papaver somniferum, Arabidopsis thaliana [Winkler 2009a, Winkler 2008, Winkler 2009b, Galanie 2015, Daniel 2017, Daniel 2015, Daniel 2016]
- FAD (1 mol per mol protein); Eschscholzia californica [Kutchan 1995]
- FAD (covalently attached to His104); Eschscholzia californica [Kutchan 1995]
- FAD (covalently attached to enzyme at 8alpha position to H104 and also at 6 position to thiol group of C166. anaerobic photoirradiation leads to cleavage of the linkage to C166 yielding 6-mercaptoflavin and a peptide with C replaced by A due to breakage of the C-S bond); Eschscholzia californica [Winkler 2006]
- FAD (residues His104 and Cys166, which are involved in the bi-covalent attachment of FAD to berberine bridge enzyme); Eschscholzia californica [Winkler 2007]
- flavin; Nicotiana tabacum [Lewis 2015]

Activators (+):
- expression of protein is enhanced by treatment with Botrytis cinerea homogenate; Papaver somniferum [Alcantara 2005]

Inhibitors (-):
- (R)-norreticuline (50% inhibition at 0.02 mM); Berberis beaniana [Steffens 1985]
- (S)-coreximine (50% inhibition at 0.2 mM); Berberis beaniana [Steffens 1985]
- (S)-norreticuline (50% inhibition at 0.001 mM); Berberis beaniana [Steffens 1985]
- (S)-scoulerine; Berberis beaniana [Steffens 1985]
- (S)-scoulerine (50% inhibition at 0.01 mM); Eschscholzia californica [Kutchan 1995]
- Berberine (50% inhibition at 0.004 mM); Berberis beaniana [Steffens 1985]
- diethyldithiocarbamate (50% inhibition at 0.4 mM); Berberis beaniana [Steffens 1985]
- dithioerythritol (50% inhibition at 4 mM); Berberis beaniana [Steffens 1984]
- H2O2 (50% inhibition at 0.7 M); Berberis beaniana [Steffens 1985]
- Jatrorrhizine (50% inhibition at 0.03 mM); Berberis beaniana [Steffens 1985]
- Na2EDTA (50% inhibition at 6 mM); Berberis beaniana [Steffens 1985]
- o-phenanthroline (50% inhibition at 0.006 mM); Berberis beaniana [Steffens 1985, Steffens 1984]

KM:
- steady-state kinetic analysis, and redox potentials for both wild type and C166A mutant enzyme are +132 mV and +53 mV, respectively, rapid reaction stopped-flow experiments, overview; Eschscholzia californica [Winkler 2007]
- 0.00014 mM for (S)-reticuline; Berberis beaniana [Steffens 1984]
- 0.00027 mM for (S)-reticuline (wild-type, 25°C, pH 9.0); Eschscholzia californica [Gaweska 2012]
- 0.003 mM for (S)-reticuline; Eschscholzia californica [Kutchan 1994, Winkler 2009b]
- 0.035 mM for (S)-scoulerine; Eschscholzia californica [Winkler 2009b]
- 0.28 mM for O2 (wild-type, 25°C, pH 9.0); Eschscholzia californica [Gaweska 2012]

kcat:
- 0.0025 s-1 for (S)-scoulerine; Eschscholzia californica [Winkler 2009b]
- 0.054 s-1 for (S)-reticuline (mutant E417Q); Eschscholzia californica [Winkler 2008]
- 0.48 s-1 for (S)-reticuline (mutant C166A); Eschscholzia californica [Winkler 2009a]
- 0.48 s-1 for (S)-reticuline (pH 9.0, 37°C, recombinant mutant C166A); Eschscholzia californica [Winkler 2007]
- 0.54 s-1 for (S)-reticuline (mutant H104A); Eschscholzia californica [Winkler 2009a]
- 0.7 s-1 for (S)-reticuline (mutant Y106F); Eschscholzia californica [Winkler 2008]
- 10.5 s-1 for O2 (wild-type, 25°C, pH 9.0); Eschscholzia californica [Gaweska 2012]
- 103 s-1 for (S)-reticuline (pH 9.0, 37°C, recombinant wild-type enzyme); Eschscholzia californica [Winkler 2007]
- 3.1 s-1 for (S)-reticuline (mutant H459A); Eschscholzia californica [Winkler 2008]
- 5.4 s-1 for (S)-reticuline (wild-type, 25°C, pH 9.0); Eschscholzia californica [Gaweska 2012]
- 8 s-1 for (S)-reticuline; Eschscholzia californica [Winkler 2009b]
- 8 s-1 for (S)-reticuline (wild-type); Eschscholzia californica [Winkler 2009a]
- 8 s-1 for (S)-reticuline (wild-type enzyme); Eschscholzia californica [Winkler 2008]
- 8.2 s-1 for (S)-reticuline (pH 9.0, 37°C); Eschscholzia californica [Winkler 2006]

kcat/KM:
- 20000 mM-1 s-1 for (S)-reticuline (wild-type, 25°C, pH 9.0); Eschscholzia californica [Gaweska 2012]
- 37 mM-1 s-1 for O2 (wild-type, 25°C, pH 9.0); Eschscholzia californica [Gaweska 2012]

Function:
- physiological function (the enzyme catalyzes one of the final steps in pyridine alkaloid synthesis); Nicotiana tabacum [Lewis 2015]
- physiological function (the enzyme plays a role in monolignol metabolism and lignin formation); Arabidopsis thaliana [Daniel 2015]

Expression:
- up-regulated (a transcriptomic approach discloses up-regulation of a BBE-like sequences in response to Penicillium digitatum infection which is confirmed by Northern blot and macroarray data); Citrus sinensis [Gonzalez-Candelas 2010]

Localisation:
- membrane; Papaver somniferum [Alcantara 2005]
- membrane (membrane-bound); Papaver somniferum [Galanie 2015]
- vacuole (vacuolar pH is below the functional range of BBE, it is active only before the entry into the vacuole, enters vacuole via a sorting determinant); Papaver somniferum [Bird 2001]
- vesicle (associated to endoplasmic reticulum); Papaver somniferum [Alcantara 2005]
- vesicle (smooth vesicle with basic pH); Eschscholzia californica, Papaver somniferum [Weid 2004]

Source tissue:
- not detectable in capsule and leaf; Eschscholzia californica [Weid 2004]
- culture fluid (recombinant enzyme); Eschscholzia californica [Winkler 2006]
- fruit; Citrus sinensis [Gonzalez-Candelas 2010]
- hypocotyl (of seedling, localization in the sieve elelments); Papaver somniferum [Samanani 2006]
- idioblast; Eschscholzia californica, Papaver somniferum [Weid 2004, Alcantara 2005]
- rhizome (gene transcripts are restricted to the protoderm of leaf primordia. Cell-type specific localization of protoberberine alkaloid biosynthesis and accumulation are temporally and spatially separated in roots and rhizomes, resp.); Thalictrum flavum subsp. glaucum [Samanani 2005]
- root; Papaver somniferum, Eschscholzia californica [Facchini 1996, Park 2003]
- root (gene transcripts are localized to immature epidermis, pericycle, and partially to adjacent cortical cells. Cell-type specific localization of protoberberine alkaloid biosynthesis and accumulation are temporally and spatially separated in roots and rhizomes, resp.); Thalictrum flavum subsp. glaucum [Samanani 2005]
- root (of seedling, localization in the sieve elements); Papaver somniferum [Samanani 2006]
- root (parenchyma cells of root cortex); Eschscholzia californica, Papaver somniferum [Weid 2004]
- root (soluble in the lumen); Papaver somniferum [Bird 2001]
- seedling (sieve elements of root and hypocotyl, abundance of enzyme increases rapidly between 1 and 3 days of germination); Papaver somniferum [Samanani 2006]
- stem; Papaver somniferum, Eschscholzia californica [Facchini 1996, Weid 2004]
- stem (soluble in the lumen); Papaver somniferum [Bird 2001]

Post-translational modification:
- glycoprotein (three potential N-glycosylation sites, one at the N-terminus, N38, and two at the C-terminus, Asn-423 and Asn-471); Eschscholzia californica [Winkler 2006]
- glycoprotein (undergoes N-glycosylation); Papaver somniferum [Bird 2001]

Variants:
- knockdown of berberine bridge enzyme by RNAi via Agrobacterium tumefaciens transfection leads to accumulation of (S)-reticuline and activates a silent pathway in cultured California poppy cells, they also produced a methylated derivative of reticuline, laudanine, which can scarcely be detected in control cells, analysis of reticuline metabolites, overview; Eschscholzia californica [Fujii 2007]
- recombinant coexpression of seven enzymes, including the three membrane-bound enzymes: the flavin-dependent oxidase berberine bridge enzyme, the cytochrome P450 canadine synthase, and a cytochrome P450 reductase, in Saccharomyces cerevisiae results in protoberberine alkaloid production from a simple benzylisoquinoline alkaloid precursor rac-norlaudanosoline. Improvement of flux through the pathway, by methods including enzyme variant screening, genetic copy number variation, and culture optimization, leading to an over 70fold increase in canadine titer up to 1.8 mg/l; Papaver somniferum [Galanie 2015]
- C166A (mutant, lacking one of the covalent linkages to the cofactor FAD); Eschscholzia californica [Winkler 2009a]
- C166A (site-directed mutagenesis, the mutant protein still has residual activity, but reduced to about 6% of the turnover rate observed for wild-type berberine bridge enzyme, the reductive half-reaction is greatly influenced by the lack of the 6-S-cysteinyl linkage, resulting in a 370fold decrease in the rate of flavin reduction); Eschscholzia californica [Winkler 2007]
- E417Q (mutant, based on structural information, Glu417 essential amino acid for substrate oxidation, bicovalent flavin linkage is not affected by the mutation); Eschscholzia californica [Winkler 2008]
- E417Q (solvent isotope effects on kred are equal to 1 for both wild-type and the E417Q mutant, indicating that solvent exchangeable protons are not in flight during or before flavin reduction, thus eliminating a fully concerted mechanism); Eschscholzia californica [Gaweska 2012]
- H104A (mutant, lacking one of the covalent linkages to the cofactor FAD); Eschscholzia californica [Winkler 2009a]
- H104T (no activity); Eschscholzia californica [Kutchan 1995]
- H174A (mutation leads to substantial changes in all kinetic parameters and a decrease in midpoint potential. The crystal structure of the variant shows significant structural rearrangements compared to wild-type enzyme); Eschscholzia californica [Wallner 2012]
- H308S (5% activity of wild-type); Eschscholzia californica [Kutchan 1995]
- H39G (40% activity of wild-type); Eschscholzia californica [Kutchan 1995]
- H459A (mutant, based on structural information, His459 do not directly interact with the substrate, bicovalent flavin linkage is not affected by the mutation); Eschscholzia californica [Winkler 2008]
- R100T (no activity); Eschscholzia californica [Kutchan 1995]
- Y106F (mutant, based on structural information, Tyr106 do not directly interact with the substrate, bicovalent flavin linkage is not affected by the mutation); Eschscholzia californica [Winkler 2008]

Subunits:
- x * 59599, calculated, including FAD cofactor; Eschscholzia californica [Winkler 2006]
- monomer (1 * 54000, SDS-PAGE); Berberis beaniana [Steffens 1985]

Molecular weight:
- 49000 Da (gel filtration); Berberis beaniana [Steffens 1985, Steffens 1984]
- 54000 Da (1 * 54000, SDS-PAGE); Berberis beaniana [Steffens 1985]
- 59599 Da (x * 59599, calculated, including FAD cofactor); Eschscholzia californica [Winkler 2006]

pH optimum:
- 10.5; Eschscholzia californica [Kutchan 1995]
- 8.9; Berberis beaniana [Steffens 1984]
- 8.9 (assay at); Eschscholzia californica [Fujii 2007]
- 9 (activity assay); Eschscholzia californica [Winkler 2009b]
- 9 (assay at); Eschscholzia californica [Winkler 2007]

pH range:
- 9-10 (completely inactive at acidic or neutral pH); Eschscholzia californica, Papaver somniferum [Weid 2004]

Temperature optimum:
- 30 °C (assay at); Eschscholzia californica [Fujii 2007]
- 37 °C (activity assay); Eschscholzia californica [Winkler 2009b]
- 37 °C (assay at); Eschscholzia californica [Winkler 2007]
- 45 °C; Eschscholzia californica [Kutchan 1994]

Storage:
- -20°C, 320 d, pH 7.4, 50% activity; Berberis beaniana [Steffens 1985]
- 25°C, 18 d, pH 7.4, 50% activity; Berberis beaniana [Steffens 1985]
- 37°C, 6 d, pH 7.4, 50% activity; Berberis beaniana [Steffens 1985]
- 4°C, 150 d, pH 7.4, 50% activity; Berberis beaniana [Steffens 1985]

Crystal structure:
- crystal structure of the H174A variant shows significant structural rearrangements compared to wild-type enzyme. Residue H174 is part of a hydrogen bonding network that stabilizes the negative charge at the N1/C2=O locus via interaction with the hydroxyl group at C2 of the ribityl side chain of the flavin cofactor; Eschscholzia californica [Wallner 2012]
- hanging drop vapor diffusion method, using 0.2 M sodium thiocyanate and 20% (w/v) PEG 3350; Arabidopsis thaliana [Daniel 2015]
- microbatch method, using 0.1 M HEPES buffer pH 7.0 containing 30% (v/v) Jeffamine ED 2001, pH 7.0; Arabidopsis thaliana [Daniel 2016]
- the crystal structure of Berberine bridge enzyme in complex with dehydroscoulerine is determined to 1.63 A resolution; Eschscholzia californica [Winkler 2009b]
- the crystal structures of berberine bridge enzyme in two different crystal forms, monoclinic and tetragonal, and in complex with (S)-reticuline are determined; Eschscholzia californica [Winkler 2008]
- the crystal structures of the mutants H104A, C166A, C166A in complex with (S)-reticuline and of the wild-type enzyme in complex with (S)-scoulerine are determined; Eschscholzia californica [Winkler 2009a]

Enzyme: EC 1.21.3.3: reticuline oxidase.
Class: Oxidoreductases > Catalysing the reaction X-H + Y-H = X-Y > With oxygen as acceptor
Synonyms: (S)-reticuline oxidase, BBE, berberine bridge enzyme, berberine bridge-forming enzyme, berberine-bridge-forming enzyme, EC 1.5.3.9, tetrahydroprotoberberine synthase
KEGG pathways: Biosynthesis of secondary metabolites; Isoquinoline alkaloid biosynthesis
MetaCyc pathways: berberine biosynthesis; cannabinoid biosynthesis; chelerythrine biosynthesis; coptisine biosynthesis; dehydroscoulerine biosynthesis; epiberberine biosynthesis; noscapine biosynthesis; palmatine biosynthesis; sanguinarine and macarpine biosynthesis
Protein:
- Papaver somniferum, Eschscholzia californica, Chelidonium majus, Berberis beaniana, Thalictrum flavum subsp. glaucum, Citrus sinensis [Bird 2001, Kutchan 1995, Kutchan 1994, Frenzel 1988, Steffens 1985, Steffens 1984, Weid 2004, Park 2003, Samanani 2006, Samanani 2005, Winkler 2007, Fujii 2007, Winkler 2008, Gonzalez-Candelas 2010, Gaweska 2012, Gandomkar 2015, Hori 2016]
- Cham.; Eschscholzia californica [Park 2003]
- cultivar K326; Nicotiana tabacum [Lewis 2015]
- expression in Pichia pastoris; Eschscholzia californica [Winkler 2006]
- overview of occurence of BBE in Berberidaceae, Ranunculaceae, Menispermaceae, Papaveraceae and Fumariaceae; Embryophyta [Steffens 1985]
- three genes, only one is expressed, Botrytis elicitor induces mRNA expression; Papaver somniferum [Facchini 1996]
- two genes; Eschscholzia californica [Hauschild 1998]
- At5g44440 (Q9FI21); Arabidopsis thaliana [Daniel 2016]
- BBE1 (P30986); Eschscholzia californica [Winkler 2009a, Winkler 2009b, Resch 2011, Wallner 2012, Resch 2012, Schrittwieser 2011, Daniel 2017]
- BBE1 (P93479); Papaver somniferum [Alcantara 2005, Galanie 2015]
- MEE23 (O64743), At1g30760 (Q93ZA3); Arabidopsis thaliana [Daniel 2015]

References:
[Bird 2001] Bird, D.A.; Facchini, P.J. Berberine bridge enzyme, a key branch-point enzyme in benzylisoquinoline alkaloid biosynthesis, contains a vacuolar sorting determinant (2001), Planta, 213, 888-897.
[Hauschild 1998] Hauschild, K.; Pauli, H.H.; Kutchan, T.M. Isolation and analysis of a gene bbe1 encoding the berberine bridge enzyme from the California poppy Eschscholzia californica (1998), Plant Mol. Biol., 36, 473-478.
[Facchini 1996] Facchini, P.J.; Penzes, C.; Johnson, A.G.; Bull, D. Molecular characterization of berberine bridge enzyme genes from opium poppy (1996), Plant Physiol., 112, 1669-1677.
[Kutchan 1995] Kutchan, T.M.; Dittrich, H. Characterization and mechanism of the berberine bridge enzyme, a covalently flavinylated oxidase of benzophenanthridine alkaloid biosynthesis in plants (1995), J. Biol. Chem., 270, 24475-24481.
[Kutchan 1994] Kutchan, T.M.; Bock, A.; Dittrich, H. Heterologous expression of the plant proteins strictosidine synthase and berberine bridge enzyme in insect cell culture (1994), Phytochemistry, 35, 353-360.
[Frenzel 1988] Frenzel, T.; Beale, J.M.; Kobayashi, M.; Zenk, M.H.; Floss, H.G. Stereochemistry of enzymatic formation of the berberine bridge in protoberine alkaloids (1988), J. Am. Chem. Soc., 110, 7878-7880.
[Steffens 1985] Steffens, P.; Nagakura, N.; Zenk, M.H. Purification and characterization of the berberine bridge enzyme from Berberis beaniana cell cultures (1985), Phytochemistry, 24, 2577-2583.
[Steffens 1984] Steffens, P.; Nagakura, N.; Zenk, M.H. The berberine bridge forming enzyme in tetrahydroprotoberberine synthesis (1984), Tetrahedron Lett., 25, 951-952.
[Weid 2004] Weid, M.; Ziegler, J.; Kutchan, T.M. The roles of latex and the vascular bundle in morphine biosynthesis in the opium poppy, Papaver somniferum (2004), Proc. Natl. Acad. Sci. USA, 101, 13957-13962.
[Park 2003] Park, S.U.; Yu, M.; Facchini, P.J. Modulation of berberine bridge enzyme levels in transgenic root cultures of California poppy alters the accumulation of benzophenanthridine alkaloids (2003), Plant Mol. Biol., 51, 153-164.
[Alcantara 2005] Alcantara, J.; Bird, D.A.; Franceschi, V.R.; Facchini, P.J. Sanguinarine biosynthesis is associated with the endoplasmic reticulum in cultured opium poppy cells after elicitor treatment (2005), Plant Physiol., 138, 173-183.
[Samanani 2006] Samanani, N.; Alcantara, J.; Bourgault, R.; Zulak, K.G.; Facchini, P.J. The role of phloem sieve elements and laticifers in the biosynthesis and accumulation of alkaloids in opium poppy (2006), Plant J., 47, 547-563.
[Winkler 2006] Winkler, A.; Hartner, F.; Kutchan, T.M.; Glieder, A.; Macheroux, P. Biochemical evidence that berberine bridge enzyme belongs to a novel family of flavoproteins containing a bi-covalently attached FAD cofactor (2006), J. Biol. Chem., 281, 21276-21285.
[Samanani 2005] Samanani, N.; Park, S.; Facchini, P.J. Cell type-specific localization of transcripts encoding nine consecutive enzymes involved in protoberberine alkaloid biosynthesis (2005), Plant Cell, 17, 915-926.
[Winkler 2007] Winkler, A.; Kutchan, T.M.; Macheroux, P. 6-S-cysteinylation of bi-covalently attached FAD in berberine bridge enzyme tunes the redox potential for optimal activity (2007), J. Biol. Chem., 282, 24437-24443.
[Fujii 2007] Fujii, N.; Inui, T.; Iwasa, K.; Morishige, T.; Sato, F. Knockdown of berberine bridge enzyme by RNAi accumulates (S)-reticuline and activates a silent pathway in cultured California poppy cells (2007), Transgenic Res., 16, 363-375.
[Winkler 2009a] Winkler, A.; Motz, K.; Riedl, S.; Puhl, M.; Macheroux, P.; Gruber, K. Structural and mechanistic studies reveal the functional role of bicovalent flavinylation in berberine bridge enzyme (2009), J. Biol. Chem., 284, 19993-20001.
[Winkler 2008] Winkler, A.; Lyskowski, A.; Riedl, S.; Puhl, M.; Kutchan, T.M.; Macheroux, P.; Gruber, K. A concerted mechanism for berberine bridge enzyme (2008), Nat. Chem. Biol., 4, 739-741.
[Winkler 2009b] Winkler, A.; Puhl, M.; Weber, H.; Kutchan, T.M.; Gruber, K.; Macheroux, P. Berberine bridge enzyme catalyzes the six electron oxidation of (S)-reticuline to dehydroscoulerine (2009), Phytochemistry, 70, 1092-1097.
[Gonzalez-Candelas 2010] Gonzalez-Candelas, L.; Alamar, S.; Sanchez-Torres, P.; Zacarias, L.; Marcos, J.F. A transcriptomic approach highlights induction of secondary metabolism in citrus fruit in response to Penicillium digitatum infection (2010), BMC Plant Biol., 10, 194.
[Resch 2011] Resch, V.; Schrittwieser, J.; Wallner, S.; MacHeroux, P.; Kroutil, W. Biocatalytic oxidative C-C bond formation catalysed by the berberine bridge enzyme: Optimal reaction conditions (2011), Adv. Synth. Catal., 353, 2377-2383.
[Wallner 2012] Wallner, S.; Winkler, A.; Riedl, S.; Dully, C.; Horvath, S.; Gruber, K.; Macheroux, P. Catalytic and structural role of a conserved active site histidine in berberine bridge enzyme (2012), Biochemistry, 51, 6139-6147.
[Gaweska 2012] Gaweska, H.M.; Roberts, K.M.; Fitzpatrick, P.F. Isotope effects suggest a stepwise mechanism for berberine bridge enzyme (2012), Biochemistry, 51, 7342-7347.
[Resch 2012] Resch, V.; Lechner, H.; Schrittwieser, J.H.; Wallner, S.; Gruber, K.; Macheroux, P.; Kroutil, W. Inverting the regioselectivity of the berberine bridge enzyme by employing customized fluorine-containing substrates (2012), Chemistry, 18, 13173-13179.
[Schrittwieser 2011] Schrittwieser, J.H.; Resch, V.; Wallner, S.; Lienhart, W.D.; Sattler, J.H.; Resch, J.; Macheroux, P.; Kroutil, W. Biocatalytic organic synthesis of optically pure (S)-scoulerine and berbine and benzylisoquinoline alkaloids (2011), J. Org. Chem., 76, 6703-6714.
[Galanie 2015] Galanie, S.; Smolke, C. Optimization of yeast-based production of medicinal protoberberine alkaloids (2015), Microb. Cell Fact., 14, 144 .
[Gandomkar 2015] Gandomkar, S.; Fischereder, E.M.; Schrittwieser, J.H.; Wallner, S.; Habibi, Z.; Macheroux, P.; Kroutil, W. Enantioselective oxidative aerobic dealkylation of N-ethyl benzylisoquinolines by employing the berberine bridge enzyme (2015), Angew. Chem. Int. Ed. Engl., 54, 15051-15054 .
[Daniel 2017] Daniel, B.; Konrad, B.; Toplak, M.; Lahham, M.; Messenlehner, J.; Winkler, A.; Macheroux, P. The family of berberine bridge enzyme-like enzymes A treasure-trove of oxidative reactions (2017), Arch. Biochem. Biophys., 632, 88-103 .
[Daniel 2015] Daniel, B.; Pavkov-Keller, T.; Steiner, B.; Dordic, A.; Gutmann, A.; Nidetzky, B.; Sensen, C.W.; van der Graaff, E.; Wallner, S.; Gruber, K.; Macheroux, P. Oxidation of monolignols by members of the berberine bridge enzyme family suggests a role in plant cell wall metabolism (2015), J. Biol. Chem., 290, 18770-18781 .
[Lewis 2015] Lewis, R.S.; Lopez, H.O.; Bowen, S.W.; Andres, K.R.; Steede, W.T.; Dewey, R.E. Transgenic and mutation-based suppression of a berberine bridge enzyme-like (BBL) gene family reduces alkaloid content in field-grown tobacco (2015), PLoS ONE, 10, e0117273 .
[Daniel 2016] Daniel, B.; Wallner, S.; Steiner, B.; Oberdorfer, G.; Kumar, P.; van der Graaff, E.; Roitsch, T.; Sensen, C.W.; Gruber, K.; Macheroux, P. Structure of a berberine bridge enzyme-like enzyme with an active site specific to the plant family Brassicaceae (2016), PLoS ONE, 11, e0156892 .
[Hori 2016] Hori, K.; Okano, S.; Sato, F. Efficient microbial production of stylopine using a Pichia pastoris expression system (2016), Sci. Rep., 6, 22201 .